Pyridinium Compounds
Homo sapiens, Comparative Toxicogenomics Database, MeSH D011726

Interactions in context:
- Pyridinium Compounds inhibits the reaction [tabun results in decreased activity of ACHE protein] (PMID 23111374)
- Pyridinium Compounds inhibits the reaction [VX-agent results in decreased activity of ACHE protein] (PMID 23111374)
- Pyridinium Compounds analog promotes the reaction [Nicotine results in increased activity of CHRNA7 protein] (PMID 29191791)

Effects on cell and tissue processes:
- Pyridinium Compounds analog inhibits the reaction [Nicotine results in increased negative regulation of acetylcholine-gated cation channel activity], in CHO Cells (PMID 29191791)
- Pyridinium Compounds analog inhibits the reaction [[Nicotine results in increased negative regulation of acetylcholine-gated cation channel activity] which results in decreased activity of CHRNA7 protein], in CHO Cells (PMID 29191791)
